Reaction: S-adenosyl-L-homocysteine (MNXM1102167) + Myelin-N-o-methyl-arginines (MNXM570957) = S-adenosyl-L-methionine (MNXM1363767) + [myelin basic protein]-L-arginine (MNXM19497)
Mass and charge balanced.

The same reaction in each source database:
- ModelSEED: S-Adenosyl-L-methionine + Myelin-L-arginines = S-Adenosyl-homocysteine + H+ + Myelin-N-o-methyl-arginines

Names: myelin basic protein methylase I; 2.1.1.126-RXN.c; S-adenosyl-L-methionine:[myelin-basic-protein]-arginine Nomega-methyltransferase; S-adenosyl-L-methionine:[myelin-basic-protein]-arginine omega-N-methyltransferase; [myelin basic protein]-arginine N-methyltransferase; protein methylase I; type III protein arginine methyltransferase
EC numbers: 2.1.1.126 (Transferred entry: 2.1.1.319, 2.1.1.320, 2.1.1.321 and 2.1.1.322); 2.1.1.321 (type III protein arginine methyltransferase)
Source identifiers: ModelSEED rxn17409
MetaNetX MNXR174008
